DIAPH3 (diaphanous homolog 3 (Drosophila))
Signalling relations curated in SPIKE. Organism: Homo sapiens.

- Upstream: CDC42 activates (+) DIAPH3 [Narumiya 2004, PMID 15190208]
- Downstream: DIAPH3 activates (+) centromere-kinetochore by indirect, acting on CENPA [Narumiya 2004, PMID 15190208]
- Interacts with: SMAD9 (Y2H) [PMID 15231748]